Organism: Homo sapiens

Regulation collected from pathway and interaction resources:
- Binding partners, no direction known: CEP70 [HuRI, IntAct; PMID 25416956, 32296183]; CSNK2A1 [HINT, HuRI, IntAct; PMID 33961781, 32296183]; NOS1AP [HINT, IntAct; PMID 33961781, 25416956]; SDCBP2 [HuRI, IntAct; PMID 25416956, 27107012, 31515488, 32296183]; STAC3 [HuRI, IntAct; PMID 25416956, 32296183]; THAP1 [HuRI, IntAct; PMID 25416956, 32296183]; TRIM23 [HuRI, InnateDB, IntAct; PMID 25416956, 32296183]

Intercellular roles and location: intracellular

Target: FAM133A
Identifier: Q8N9E0
Protein name: Protein FAM133A